# HPr (Phosphocarrier protein HPr, ptsH, UniProt P0AA04)

Organism: Escherichia coli K-12
EC: 2.7.11.-

## Reactions it takes part in
sugar phosphotransferase HPr => HPr

## Function
Involved in sugar:hydrogen symporter activity. General (non sugar-specific) component of the phosphoenolpyruvate-dependent sugar phosphotransferase system (sugar PTS). This major carbohydrate active-transport system catalyzes the phosphorylation of incoming sugar substrates concomitantly with their translocation across the cell membrane. The phosphoryl group from phosphoenolpyruvate (PEP) is transferred to the phosphoryl carrier protein HPr by enzyme I. Phospho-HPr then transfers it to the permease (enzymes II/III).